MNXR201868: reaction in the MetaNetX namespace

Reaction: (3S)-citramalate [side 1] + sulfate [side 2] = (3S)-citramalate [side 2] + sulfate [side 1]
Mass and charge balanced. Transport between compartments.
Compounds:
- (3S)-citramalate (MNXM1364398; chebi:30936), C5H6O5, charge -2, SMILES C[C@](O)(CC(=O)[O-])C(=O)[O-]
- sulfate (MNXM58; chebi:16189), O4S, charge -2, SMILES O=S(=O)([O-])[O-]

The same reaction in each source database:
- Rhea 73223: (3S)-citramalate(in) + sulfate(out) = (3S)-citramalate(out) + sulfate(in)
